4-coumarinol (cpd23244) in ModelSEED biochemistry

formula C9H5O3, charge -1, mass 162.0; SMILES O=c1cc([O-])c2ccccc2o1; InChIKey VXIXUWQIVKSKSA-UHFFFAOYSA-M

Synonyms: 2-oxo-2H-chromen-4-olate; 4-hydroxycoumarin; 4-oxidocoumarin(1-); benzotetronic acid

MetaCyc CPD-12111; ChEBI 77858

Formed in:
- Malonyl-CoA + 2-hydroxybenzoyl-CoA => 2 CoA + CO2 + 4-coumarinol (rxn43612, EC 2.3.1.208)
Consumed in:
- CoA + 4-coumarinol => cis-enol-3-oxomelilotoyl-CoA (rxn21459)
- Formaldehyde + H+ + 2 4-coumarinol <=> H2O + Dicumarol (rxn42375)